A KEGG ortholog group

Reactions catalysed
  L-Lysine + 2-Oxoglutarate + Oxygen + Cl- + H+ <=> 4-Chloro-L-lysine + Succinate + CO2 + H2O (R12407)

Pathways
  Biosynthesis of various other secondary metabolites (map00997)
  Metabolic pathways (map01100)
  Biosynthesis of secondary metabolites (map01110)

Modules
  Ethynylserine biosynthesis, lysine => ethynylserine (M00906)

The ortholog described above: L-lysine 4-chlorinase
KEGG ortholog K23669
Symbol: besD
EC: 1.14.20.-

References
  Marchand JA et al. Discovery of a pathway for terminal-alkyne amino acid biosynthesis. Nature 567:420-424 (2019) doi:10.1038/s41586-019-1020-y
